Pathway figure: The canonical Wnt signaling pathway
Paper: Epidermal stem cells in wound healing and their clinical applications. Ronghua Yang, et al. Stem Cell Res Ther. 2019;10:229. PMC6664527, F2
Automatic matches of the figure's words to Homo sapiens gene names (unchecked): APC, CTNNB1, GSK3B

Caption: Schematic of the canonical Wnt signaling pathway. In the absence of Wnt signaling (left), β-catenin binds to axin, APC, and GSK3-β and becomes phosphorylated and targeted for degradation. β-Catenin also exists in a cadherin-bound form and regulates cell–cell adhesion. In the presence of Wnt signaling (right), β-catenin is uncoupled from the degradation complex and translocates to the nucleus, where it binds transcription factors, thereby activating target genes
